MIR23B (Homo sapiens): relations recorded in Comparative Toxicogenomics Database
This database curates links between chemicals and genes. Its gene-to-gene pairs are inferred by rule, often only because both genes are linked to the same chemical, so the cited papers may not show a direct effect.

MIR23B catalyses a step that follows the step catalysed by CTSLP8 [PMID 34418280, 34510316]; DEK [PMID 28558019, 34418280]; G3BP1 [PMID 34418280, 35945655]; NR1I3 [PMID 32428594, 34418280]; PKM [PMID 22574221, 34418280]; YWHAZ [PMID 34418280, 35945655].
MIR23B catalyses a step that precedes the step catalysed by F2 [PMID 2030746, 34418280, 35288162]; GJA1 [PMID 17687502, 34418280]; GSR [PMID 1901343, 34418280]; INS [PMID 34418280]; LDHB [PMID 23437403, 34418280]; NNT [PMID 23504317, 34418280]; NR1I3 [PMID 32428594, 34418280]; OAS1 [PMID 15732009, 34418280]; PANX1 [PMID 19213873, 34418280]; PC [PMID 23504317, 34418280]; SOD1 [PMID 29419416, 34418280].
MIR23B changes the state of ADIPOQ [PMID 24802182, 34418280]; AGER [PMID 19833897, 34418280]; ALB [PMID 16313995, 34418280]; APOB [PMID 19489629, 34418280]; APOE [PMID 24802182, 34418280]; AZGP1 [PMID 24802182, 34418280]; BID [PMID 12388107, 19587355, 34418280]; C1R [PMID 24802182, 34418280]; C1S [PMID 24802182, 34418280]; CALU [PMID 24802182, 34418280]; CASP1 [PMID 27783111, 34418280, 35607288, 35961541]; CASP3 [PMID 17309078, 18004065, 22524206, 23453443, 24349266, 24451382 and 8 more]; CASP9 [PMID 30431688, 34418280]; CCL2 [PMID 16600694, 17665966, 19158351, 22036992, 23329836, 32613381 and 1 more]; CEACAM1 [PMID 19924377, 34418280]; CEBPA [PMID 24376792, 34418280]; CEBPB [PMID 24376792, 34418280]; CEBPD [PMID 24376792, 34418280]; CFL1 [PMID 24802182, 34418280]; CHD2 [PMID 29042441, 34418280]; COL1A1 [PMID 24802182, 34418280]; COL1A2 [PMID 24802182, 34418280]; COL3A1 [PMID 24802182, 34418280]; COL4A2 [PMID 24802182, 34418280]; COL5A1 [PMID 24802182, 34418280].
MIR23B changes the state of COL6A1 [PMID 24802182, 34418280]; COL6A2 [PMID 24802182, 34418280]; CTSL [PMID 24802182, 34418280]; CXCL5 [PMID 32613381, 34418280]; CXCL8 [PMID 17665966, 21682256, 34418280, 35264022]; DAXX [PMID 14505347, 34418280]; EDN1 [PMID 24376792, 34418280]; ENO1 [PMID 24802182, 34418280]; ENO2 [PMID 24802182, 34418280]; EP300 [PMID 25192544, 34418280]; ERBB2 [PMID 18655187, 34418280]; FN1 [PMID 16320596, 21829520, 24802182, 34418280]; GCG [PMID 838844, 34418280]; GH1 [PMID 838844, 34418280]; GHRL [PMID 28834253, 34418280]; GPT [PMID 34418280, 37586544]; GSDMD [PMID 34418280, 35607288]; GSN [PMID 24802182, 34418280]; HBB [PMID 25679220, 28911973, 34418280]; HIBCH [PMID 24802182, 34418280]; HIF1A [PMID 25192544, 34418280]; HMGB1 [PMID 19833897, 34418280]; HNF4A [PMID 17992261, 34418280]; HP [PMID 24802182, 34418280]; HSP90AA1 [PMID 18655187, 34418280].
MIR23B changes the state of HSP90B1 [PMID 24802182, 34418280]; HSPB1 [PMID 24802182, 34418280]; ICAM1 [PMID 15304054, 34418280]; IL18 [PMID 34212273, 34418280, 35607288]; IL1B [PMID 19861503, 26341651, 30031708, 30802477, 31838053, 32643284 and 4 more]; IL6 [PMID 14766238, 15304054, 15528032, 17665966, 21682256, 22036992 and 9 more]; INS [PMID 838844, 9032110, 10430617, 10967106, 15153144, 15531508 and 23 more]; IRS1 [PMID 10430617, 34418280]; JUN [PMID 19833897, 28478229, 34418280]; KCNMA1 [PMID 21413024, 34418280]; KCNMB1 [PMID 21413024, 34418280]; MAFA [PMID 34418280]; MAP3K5 [PMID 14505347, 34418280]; MMP1 [PMID 34418280]; MMP2 [PMID 26179980, 34418280]; MMP9 [PMID 28478229, 34418280]; MTOR [PMID 34418280]; NAMPT [PMID 23536823, 34418280]; NCOR1 [PMID 33930463, 34418280]; NR2F1 [PMID 17992261, 34418280]; PAIP2 [PMID 12820898, 34418280]; PARP1 [PMID 17309078, 28478229, 34418280]; PEBP1 [PMID 24802182, 34418280]; PIK3R1 [PMID 10430617, 34418280]; PKM [PMID 23086999, 34418280].
MIR23B changes the state of PPARGC1A [PMID 34418280, 35445903]; PSMB5 [PMID 24802182, 34418280]; PTGDS [PMID 24802182, 34418280]; PTK2 [PMID 17065336, 17309078, 18973755, 19767878, 19892008, 20224876 and 9 more]; RELA [PMID 19833897, 28478229, 33930463, 34418280]; S100A12 [PMID 19833897, 34418280]; S100A8 [PMID 19833897, 34418280]; S100A9 [PMID 24802182, 34418280]; SELE [PMID 15304054, 34418280]; SERPINE1 [PMID 16320596, 34418280]; SERPINF1 [PMID 24802182, 34418280]; SHBG [PMID 17992261, 34418280]; SIRT1 [PMID 24451382, 34418280]; SLC2A5 [PMID 12820898, 34418280]; SOD1 [PMID 12626432, 34418280]; SOD2 [PMID 17309078, 24802182, 34418280]; SRI [PMID 33930463, 34418280]; TAGLN [PMID 24802182, 34418280]; TAS1R1 [PMID 33992720, 34418280]; TAS1R2 [PMID 33992720, 34418280]; TAS1R3 [PMID 33992720, 34418280]; TCF19 [PMID 29042441, 34418280]; TGFB1 [PMID 17199790, 34418280]; TIMP1 [PMID 24802182, 34418280]; TNF [PMID 11726202, 26341651, 30031708, 30802477, 31838053, 32643284 and 4 more].
MIR23B changes the state of TNFRSF11B [PMID 19924377, 34418280]; TXN [PMID 24802182, 34418280]; UCHL3 [PMID 24802182, 34418280]; VCAM1 [PMID 15304054, 34418280]; VEGFA [PMID 12147617, 34418280]; VIM [PMID 24802182, 34418280]; XBP1 [PMID 31022492, 34418280]; XRCC5 [PMID 22926048, 34418280]; XRCC6 [PMID 22926048, 34418280]; YY1 [PMID 34418280, 35445903].
MIR23B controls expression of KCND2.
MIR23B controls production of ATP [PMID 34418280].
MIR23B is affected by 17beta-hydroxy-5alpha-androstan-3-one [PMID 25846647]; Arsenic Trioxide [PMID 22072212]; Benzo[k]fluoranthene [PMID 23993976]; Licochalcone B [PMID 33647349]; N-acetyl-L-cysteine [PMID 25092309]; Resveratrol [PMID 20637737, 25605016]; Silver [PMID 24974767]; arsenite(3-) [PMID 22728250]; beryllium sulfate [PMID 33197057]; cadmium atom [PMID 22562489]; chromium(6+) [PMID 30690063]; formaldehyde [PMID 21147603]; hydrogen peroxide [PMID 26339600, 34655286]; morphine [PMID 20564181]; ochratoxin A [PMID 30559759]; paracetamol [PMID 25092309, 27397436, 28545106]; potassium bromate [PMID 30559759]; progesterone [PMID 30328349]; sodium arsenite [PMID 27054085, 34032870]; solanine [PMID 34655286]; tetraphene [PMID 23993976].
MIR23B is in a complex with KCND2.